wogonin metabolism (MetaCyc pathway; reactions matched in BKMS-react)

- baicalein 7-O-glucuronosyltransferase (EC 2.4.1.253): UDP-D-glucuronate + 5,7-dihydroxy-8-methoxyflavone = UDP + 5,7-dihydroxy-8-methoxyflavone-7-O-beta-D-glucuronate
   note: natural substrates
   ids: MetaCyc RXN-14060; SABIO-RK 14555; BRENDA BS410446
- baicalin-beta-D-glucuronidase (EC 3.2.1.167): wogonin 7-O-beta-D-glucuronate + H2O = wogonin + D-glucopyranuronate
   note: natural substrates
   ids: MetaCyc RXN-14062
-  (EC 2.4.1): UDP-alpha-D-glucose + wogonin = wogonin 7-O-beta-D-glucoside + UDP + H+
   note: natural substrates
   ids: MetaCyc RXN-14239
Gene names in square brackets are Swiss-Prot proteins with that EC number.